Organism: Mus musculus

Ligands in cell-cell communication lists:
- Apoa1 (Apolipoprotein A-I): listed by NicheNet v1; predicted
- F2 (Prothrombin): listed by Yuzwa 2016
- Klk1b22 (Kallikrein 1-related peptidase b22): listed by NicheNet v1; predicted
- PF4V1: listed by Yuzwa 2016
- Pcdh1: listed by NicheNet v1; predicted
- Pcdhb22: listed by NicheNet v1; predicted
- Ppbp: listed by Yuzwa 2016
- Shh (Sonic hedgehog protein): listed by NicheNet v1; predicted
- Ttr (Transthyretin): listed by Yuzwa 2016

Receptor: Derl1
Protein name: Derlin-1